Pathway figure: The TCA cycle in the development of lung cancer
Paper: Emerging role of the TCA cycle and its metabolites in lung disease. Xinan Lu, et al. Front Physiol. 2025;16(NA). PMC12394498, F4
Text mining of the figure suggests these Homo sapiens genes: HGF, TNF, DDX5

Caption: Mechanisms of the TCA cycle in the development of lung cancer. In the mechanism of lung cancer progression, the NF-κB and PI3K signaling pathways can promote lung cancer development by affecting succinate and ROS accumulation and pyruvate production. Activation of the PI3K signaling pathway promotes activation of the Rac-Pak pathway, thereby promoting the megacytosis of extracellular proteins. Proteins transported into the cell are degraded by internalization, resulting in the production of alanine, which can be converted to pyruvate by ALT2 and promote the TCA cycle and gluconeogenesis for energy production. PDMIL2 downregulation promotes impaired SDH expression and increased mt-ROS production following NF-κB pathway activation. The accumulation of mt-ROS results in the inactivation of PHD, which then leads to the activation of HIF-1α. This ultimately promotes the progression of NSCLC. DDX5 promotes succinyl accumulation to promote mitochondrial respiration (The blue arrows represent promotion, and the red arrows represent inhibition; created using BioRender.com)
